L-isoleucine biosynthesis II

Organisms with evidence: Methanocaldococcus jannaschii, Leptospira interrogans serovar Lai str. 56601, Methanococcus aeolicus, Escherichia coli str. K-12 substr. MG1655, Cupriavidus necator H16, Methanothermobacter thermautotrophicus, Saccharomyces cerevisiae, Pseudomonas aeruginosa
Source: MetaCyc
The source copy stores no step order; order and directions below are inferred from shared metabolites.

Reaction steps:
1. acetyl-CoA + pyruvate + H2O => H+ + (R)-citramalate + coenzyme A (EC 2.3.3.21; RXN-7743)
   enzyme: (R)-citramalate synthase [Methanocaldococcus jannaschii], encoded by cimA (MJ1392)
   enzyme: (R)-citramalate synthase [Leptospira interrogans], encoded by cimA (LA_2350); inhibited by L-isoleucine (allosteric), 1H-imidazole
2. (R)-citramalate <=> citraconate + H2O (EC 4.2.1.35; R-2-METHYLMALATE-DEHYDRATASE-RXN)
   enzyme: (R)-2-methylmalate hydro-lyase (2-methylmaleate-forming) [Methanocaldococcus jannaschii], encoded by leuC (MJ0499) + leuD (MJ1277)
   enzyme: (R)-2-methylmalate hydro-lyase (2-methylmaleate-forming) [Leptospira interrogans], encoded by leuC (LA_2095) + leuD (LA_2096)
3. citraconate + H2O => (2R,3S)-3-methylmalate (RXN-7744)
   enzyme: β-methyl-D-malate hydro-lyase (2-methylmaleate-forming) [Leptospira interrogans], encoded by leuC (LA_2095) + leuD (LA_2096); cofactors: a [4Fe-4S] iron-sulfur cluster
   enzyme: β-methyl-D-malate hydro-lyase (2-methylmaleate-forming) [Methanocaldococcus jannaschii], encoded by leuC (MJ0499) + leuD (MJ1277); activated by K+ (allosteric), Mg2+ (allosteric)
4. (2R,3S)-3-methylmalate + NAD+ => 2-oxobutanoate + CO2 + NADH (EC 1.1.1.-; RXN-7745)
   enzyme: 3-methylmalate dehydrogenase [Methanocaldococcus jannaschii], encoded by MJ0720
   enzyme: β-methyl-D-malate dehydrogenase [Leptospira interrogans], encoded by leuB (LA_2152)
5. H+ + pyruvate + 2-oxobutanoate => (S)-2-aceto-2-hydroxybutanoate + CO2 (EC 2.2.1.6; ACETOOHBUTSYN-RXN)
   enzyme: pyruvate:2-oxobutanoate acetaldehydetransferase (decarboxylating) [Methanococcus aeolicus], encoded by ilvB (O08353) + ilvN (O08354)
   enzyme: acetohydroxybutanoate synthase [Escherichia coli], encoded by ilvB (b3671) + ilvN (b3670); cofactors: thiamine diphosphate, FAD, Mg2+; inhibited by L-valine; located in cytosol
   enzyme: (S)-2-aceto-2-hydroxybutanoate synthase [Ralstonia eutropha], encoded by ilvH (Q0KCU3) + ilvB (Q0KCU4)
   enzyme: acetohydroxybutanoate synthase [Escherichia coli], encoded by ilvM (b3769); cofactors: FAD, thiamine diphosphate; inhibited by L-valine, L-leucine; located in cytosol
   enzyme: acetohydroxybutanoate synthase [Escherichia coli], encoded by ilvI (b0077) + ilvH (b0078); cofactors: thiamine diphosphate, Mg2+, FAD; inhibited by L-valine, L-leucine; located in cytosol
   enzyme: 2-aceto-2-hydroxy-butyrate synthase [Escherichia coli], encoded by ilvG (b4488)
6. (S)-2-aceto-2-hydroxybutanoate + NAD(P)H + H+ => (R)-2,3-dihydroxy-3-methylpentanoate + NAD(P)+ (EC 1.1.1.383; RXN-16062)
   enzyme: 2-aceto-2-hydroxy-butanoate isomeroreductase [Methanothermobacter thermautotrophicus], encoded by ilvC (MTH_1442)
   enzyme: 2-aceto-2-hydroxy-butanoate:NADP+ oxidoreductase (isomerizing) [Methanococcus aeolicus], encoded by ilvC
7. (R)-2,3-dihydroxy-3-methylpentanoate => (S)-3-methyl-2-oxopentanoate + H2O (EC 4.2.1.9; DIHYDROXYMETVALDEHYDRAT-RXN)
   enzyme: 2,3-dihydroxy-3-methylvalerate hydro-lyase [Escherichia coli], encoded by ilvD (b3771); cofactors: a [4Fe-4S] iron-sulfur cluster; inhibited by sodium fluoride, p-chloromercuribenzoate; located in cytosol
   enzyme: dihydroxy-acid dehydratase [Methanothermobacter thermautotrophicus], encoded by ilvDD (MTH_1449)
   enzyme: 2,3-dihydroxy-3-methylvalerate hydro-lyase, gene not recorded (protein dihydroxy acid dehydratase subunit); cofactors: an iron-sulfur cluster, Fe2+, Co2+, Ni2+; inhibited by hydrogen cyanide, oxygen, Cu2+
   enzyme: (R)-2,3-dihydroxy-3-methylpentanoate dehydratase [Ralstonia eutropha], encoded by ilvD (Q0K7F8)
   enzyme: 2,3-Dihydroxy-3-methylvalerate dehydratase [Methanococcus aeolicus], encoded by ilvD
8. L-glutamate + (S)-3-methyl-2-oxopentanoate <=> L-isoleucine + 2-oxoglutarate (EC 2.6.1.42; BRANCHED-CHAINAMINOTRANSFERILEU-RXN)
   enzyme: L-isoleucine:2-oxoglutarate aminotransferase [Saccharomyces cerevisiae], encoded by BAT1 (YHR208W)
   enzyme: branched-chain-amino-acid aminotransferase [Methanothermobacter thermautotrophicus], encoded by ilvE (MTH_1430); cofactors: pyridoxal 5'-phosphate
   enzyme: isoleucine transaminase [Escherichia coli], encoded by ilvE (b3770); cofactors: pyridoxal 5'-phosphate; located in cytosol
   enzyme: L-isoleucine:2-oxoglutarate aminotransferase [Pseudomonas aeruginosa], encoded by ilvE (PA5013); cofactors: pyridoxal 5'-phosphate
   enzyme: L-isoleucine:2-oxoglutarate aminotransferase [Methanococcus aeolicus], encoded by ilvE (A6UWA0)

Genes (16): cimA, leuC, leuD, MJ0720, leuB, ilvB, ilvN, ilvH, ilvM, ilvI, ilvG, ilvC, ilvD, ilvDD, BAT1, ilvE

Identifier: PWY-5101
Pathway class: L-isoleucine Biosynthesis
Expected taxonomic range: Euryarchaeota; Bacteria; Thermoprotei
Key reactions: (R)-citramalate synthase
